Relations of Homo sapiens UST in Recon X, through Pathway Commons
The pairs below are inferred automatically from reactions and complexes. Any citations are for those, not for the pair itself.

UST catalyses a step that follows the step catalysed by CHST11 [PMID 1147079, 10187838, 10722746, 10781601, 11056388, 12080076 and 2 more]; CHST12 [PMID 1147079, 10187838, 10722746, 10781601, 11056388, 12080076 and 2 more]; CHST13 [PMID 1147079, 10187838, 10722746, 10781601, 11056388, 12080076 and 2 more]; CHST14 [PMID 1147079, 10187838, 10722746, 10781601, 11056388, 12080076 and 2 more]; CHST3 [PMID 8991509, 9714738, 9883891, 10187838, 10781596, 10913333 and 2 more]; CHST7 [PMID 8991509, 9714738, 9883891, 10187838, 10781596, 10913333 and 2 more]; SLC35B2 [PMID 8619989, 10187838, 12512856, 12716889, 16492677].
UST catalyses a step that precedes the step catalysed by CHPF [PMID 10187838, 11514575, 12145278, 12512856, 12716890, 12761225 and 1 more]; CHPF2 [PMID 10187838, 11514575, 12145278, 12512856, 12716890, 12761225 and 1 more]; CHSY1 [PMID 10187838, 11514575, 12145278, 12512856, 12716890, 12761225 and 1 more]; CHSY3 [PMID 10187838, 11514575, 12145278, 12512856, 12716890, 12761225 and 1 more].
UST controls consumption of 3'-phosphonato-5'-adenylyl sulfate(4-) [PMID 10187838, 12512856].
UST controls production of adenosine 3',5'-bismonophosphate(4-) [PMID 10187838, 12512856].